# Caspase 14
Class: enzyme
Family: C14: Caspase
Genes: human CASP14; mouse Casp14; rat Casp14

Ligands:
grassystatin A (inhibitor, inhibition; pIC50 5.3; human; PMID 19715320)